A compound

Properties
- Formula: C6H7ClO5
- Exact mass: 193.9982
- Mol weight: 194.57

Reactions
- 2,5-Dichloro-4-oxohex-2-enedioate + 2 NADH + 2 H+ <=> this compound + Hydrochloric acid + 2 NAD+ (R06848, EC 1.3.1.32)
- this compound <=> Chloroacetic acid + Succinate (R06855)

Pathways
- Chlorocyclohexane and chlorobenzene degradation (map00361)
- Metabolic pathways (map01100)
- Microbial metabolism in diverse environments (map01120)

This compound is 2-Chloro-3-oxoadipate.
KEGG compound C12836

Cross-references
- PubChem: 583225
- ChEBI: 19500
- J-GLOBAL: J2.783.870G
